MNXR157961: Lumped glycosyltransferase reactions group O:6 14: mannosyltransferase, rhamnosyltransferase, galactosyltransferase

Reaction: Periplasmic O antigen group O:6 14 repeat unit on undecaprenyl diphosphate carrier + 3 GDP = 3 GDP-alpha-D-mannose + Undecaprenyl diphospho N-acetyl-glucosamine
Not balanced or not checked.
Compounds:
- Periplasmic O antigen group O:6 14 repeat unit on undecaprenyl diphosphate carrier (MNXM1094391; biggM:udcpdglcnac_b1_3_man_a1_2_man_a1_2_man)
- GDP (MNXM1103285; chebi:58189), C10H12N5O11P2, charge -3, SMILES NC1=NC2=C(N=CN2[C@@H]2O[C@H](COP(=O)([O-])OP(=O)([O-])[O-])[C@@H](O)[C@H]2O)C(=O)N1
- GDP-alpha-D-mannose (MNXM1104188; chebi:57527), C16H23N5O16P2, charge -2, SMILES NC1=NC2=C(N=CN2[C@@H]2O[C@H](COP(=O)([O-])OP(=O)([O-])O[C@H]3O[C@H](CO)[C@@H](O)[C@H](O)[C@@H]3O)[C@@H](O)[C@H]2O)C(=O)N1
- Undecaprenyl diphospho N-acetyl-glucosamine (MNXM1363753; biggM:unaga), C63H103NO12P2, charge -2, SMILES CC(=O)NC1C(OP(=O)([O-])OP(=O)([O-])OCC=C(C)CCC=C(C)CCC=C(C)CCC=C(C)CCC=C(C)CCC=C(C)CCC=C(C)CCC=C(C)CCC=C(C)CCC=C(C)CCC=C(C)C)OC(CO)C(O)C1O

The same reaction in each source database:
- BiGG GTLOA6_14 (Lumped glycosyltransferase reactions group O:6 14: mannosyltransferase, rhamnosyltransferase, galactosyltransferase): 3 GDP C10H12N5O11P2 + Periplasmic O antigen group O:6 14 repeat unit on undecaprenyl diphosphate carrier = 3 GDP-D-mannose + Undecaprenyl diphospho N-acetyl-glucosamine
